Organism: Homo sapiens
General function: Involved in catalytic activity
Domains: Biotin_carb_C (PF02785), Biotin_lipoyl (PF00364), CPSase_L_D2 (PF02786)

Associated metabolites:
Biotin

Gene Ontology:
Function: binding; catalytic activity; nucleoside binding; purine nucleoside binding; adenyl nucleotide binding; adenyl ribonucleotide binding; atp binding; ligase activity; vitamin binding; biotin binding
Process: metabolic process

Protein: Putative uncharacterized protein DKFZp686B20267 (gene DKFZp686B20267, UniProt Q68D27, HMDBP10788)